MNXR158480: Very-Long-Chain 3-Oxoacyl Coenzyme A Reductase

Reaction: H(+) (MNXM1) + NADPH (MNXM738702) + 3-Oxoheneicosanoyl Coenzyme A (MNXM744548) = NADP(+) (MNXM5) + 3-Hydroxyheneicosanoyl Coenzyme A (MNXM744541)
Mass and charge balanced.
Compounds:
- H(+) (MNXM1; mnx:PROTON), H, charge 1, SMILES [H+]
- NADPH (MNXM738702; chebi:57783), C21H26N7O17P3, charge -4, SMILES NC(=O)C1=CN([C@@H]2O[C@H](COP(=O)([O-])OP(=O)([O-])OC[C@H]3O[C@@H](N4C=NC5=C4N=CN=C5N)[C@H](OP(=O)([O-])[O-])[C@@H]3O)[C@@H](O)[C@H]2O)C=CC1
- 3-Oxoheneicosanoyl Coenzyme A (MNXM744548; biggM:M00873), C42H74N7O18P3S, charge 0, SMILES CCCCCCCCCCCCCCCCCCC(=O)CC(=O)SCCNC(=O)CCNC(=O)[C@H](O)C(C)(C)COP(=O)(O)OP(=O)(O)OC[C@H]1O[C@@H](N2C=NC3=C2N=CN=C3N)[C@H](O)[C@@H]1OP(=O)(O)O
- NADP(+) (MNXM5; chebi:58349), C21H25N7O17P3, charge -3, SMILES NC(=O)C1=CC=C[N+]([C@@H]2O[C@H](COP(=O)([O-])OP(=O)([O-])OC[C@H]3O[C@@H](N4C=NC5=C4N=CN=C5N)[C@H](OP(=O)([O-])[O-])[C@@H]3O)[C@@H](O)[C@H]2O)=C1
- 3-Hydroxyheneicosanoyl Coenzyme A (MNXM744541; biggM:M00778), C42H76N7O18P3S, charge 0, SMILES CCCCCCCCCCCCCCCCCCC(O)CC(=O)SCCNC(=O)CCNC(=O)[C@H](O)C(C)(C)COP(=O)(O)OP(=O)(O)OC[C@H]1O[C@@H](N2C=NC3=C2N=CN=C3N)[C@H](O)[C@@H]1OP(=O)(O)O

The same reaction in each source database:
- BiGG HMR_2264 (Very-Long-Chain 3-Oxoacyl Coenzyme A Reductase): Nicotinamide adenine dinucleotide phosphate + 3-Hydroxyheneicosanoyl Coenzyme A = H+ + Nicotinamide adenine dinucleotide phosphate - reduced + 3-Oxoheneicosanoyl Coenzyme A
- VMH HMR_2264: h + Nicotinamide adenine dinucleotide phosphate - reduced + 3-Oxoheneicosanoyl Coenzyme A => Nicotinamide adenine dinucleotide phosphate + 3-Hydroxyheneicosanoyl Coenzyme A
